Manipulation of macrophage signaling pathways by L
Evasion of Host Defence by Leishmania donovani: Subversion of Signaling Pathways. Md. Shadab, et al. Mol Biol Int. 2011;2011:343961. PMC3199940, Figure 1

Manipulation of macrophage signaling pathways by L. donovani. L. donovani-derived molecules like EF-1α and Fructose 1,6 bisphosphate aldolase activate SHP-1 which negatively affects JAK2, STAT1, ERK1/2, and IRAK-1 inhibiting IFN-γ-induced NO production and TLR-mediated production of cytokines like IL-12, TNF-α. Impairment of IFN-γ-dependent pathway also includes reduced level of JAK2 expression and proteasome-mediated degradation of STAT1α. NF-κB-dependent pathway is blocked by impaired degradation of IκB. Other than SHP-1, L. donovani also leads to an enhanced expression of MKP3, PP2A, and MKP1 by inducing PKCζ, and PKCε respectively. These dual phosphatases or serine/threonine phsophatases inhibit p38 (MKP1) and ERK1/2 (MKP3/PP2A) resulting in upregulation of IL-10 and downregulation of NO and TNF-α production. PKC-mediated secretion of immunosuppressive molecule PGE2 is also observed. Enhanced level of endogenous ceramide inhibits PKCβ leading to an impaired oxidative burst. PKC-dependent phosphorylation of MARKS and MRP and resulting phagosomal maturation is also inhibited by the parasite. Solid lines: Interaction or positive/negative modulation; dashed lines, interrupted pathway; MyD88: myeloid differentiation primary-response gene 88; IRAK1: IL-1R-associated Kinase 1; TRAF6: TNF receptor-associated factor 6.

Automatic matches of the figure's words to Homo sapiens gene names (unchecked): ACTA2, ACTG2, MAPK1, ACTG1, PRKCZ, ACTB, FOS, PRKCI, PRKCE, ACTA1, PTPN6, PRKCH, PRKCG, ACTC1, JUND, PRKCQ, PRKCD, FOSB, FOSL2, FOSL1, PRKCB, PRKD3, JUNB, WLS, PRKCA, JAK2, MAPK3, JUN, MARK1
